Impact of the C282Y mutation on the HFE/B2m association
The unfolded protein response in hereditary haemochromatosis. SF De Almeida, et al. J Cell Mol Med. 2008 Apr;12(2):421-434. PMC3822533, F1

Impact of the C282Y mutation on the HFE/β2m association. In the endoplasmic reticulum (ER) lumen, HFE wt proteins assemble with β2m and exit the ER through the standard secretory pathway. The C282Y mutation abrogates the formation of the α 3 domain impeding the association of HFE with α2m. The resulting protein is retained in the ER and subjected to degradation.

Possible Homo sapiens genes, matched automatically to the figure's text: B2M, GPR162, HFE
